hsa-miR-4701-5p
Homo sapiens, miRTarBase

Content: experimentally tested microRNA to target interactions; genes are those of the organism named

Repressed targets with strong evidence (2):
- ST3GAL1 (ST3 beta-galactoside alpha-2,3-sialyltransferase 1): Luciferase reporter assay; PMID 27088512
- HMGA1 (high mobility group AT-hook 1): Luciferase reporter assay, Western blotting, pSILAC, Flow cytometry, ELISA (site ACUCCCUCUUCACUGUGGCCAC); PMID 35459188

Weak evidence from HITS-CLIP, PMID 19536157 (11):
- C19orf47 (chromosome 19 open reading frame 47)
- COQ7 (coenzyme Q7, hydroxylase)
- EDN2 (endothelin 2)
- GRID2IP (Grid2 interacting protein)
- HIF1AN (hypoxia inducible factor 1 subunit alpha inhibitor)
- KNSTRN (kinetochore localized astrin (SPAG5) binding protein)
- S100A9 (S100 calcium binding protein A9)
- TAOK1 (TAO kinase 1)
- URM1 (ubiquitin related modifier 1)
- WWC1 (WW and C2 domain containing 1)
- ZNF669 (zinc finger protein 669)

Weak evidence from HITS-CLIP, PMID 21572407 (1):
DNAJC18

Weak evidence from HITS-CLIP, PMID 23313552 (37):
- CHRNB1 (cholinergic receptor nicotinic beta 1 subunit)
- RBM23 (RNA binding motif protein 23)
- CACNG8 (calcium voltage-gated channel auxiliary subunit gamma 8)
- NPR1 (natriuretic peptide receptor 1)
- IYD (iodotyrosine deiodinase)
- NQO2 (N-ribosyldihydronicotinamide:quinone dehydrogenase 2)
- ZNF70 (zinc finger protein 70)
- ORAI2 (ORAI calcium release-activated calcium modulator 2)
- PANK1 (pantothenate kinase 1)
- TYRO3 (TYRO3 protein tyrosine kinase)
- KBTBD6 (kelch repeat and BTB domain containing 6)
- PER2 (period circadian regulator 2)
- CACUL1 (CDK2 associated cullin domain 1)
- NIP7 (nucleolar pre-rRNA processing protein NIP7)
- TNRC6B (trinucleotide repeat containing adaptor 6B)
- ABHD18 (abhydrolase domain containing 18)
- PCSK6 (proprotein convertase subtilisin/kexin type 6)
- AP3B2 (adaptor related protein complex 3 subunit beta 2)
- FLYWCH2 (FLYWCH family member 2)
- CORO7 (coronin 7)
- RPS24 (ribosomal protein S24)
- SUSD1 (sushi domain containing 1)
- CCDC90B (coiled-coil domain containing 90B)
- RHOH (ras homolog family member H)
- DIPK2B (divergent protein kinase domain 2B)
- PDXK (pyridoxal kinase)
- CRCP (CGRP receptor component)
- MAP4K2 (mitogen-activated protein kinase kinase kinase kinase 2)
- AKAP6 (A-kinase anchoring protein 6)
- SETD1A (SET domain containing 1A, histone lysine methyltransferase)
- ZCCHC8 (zinc finger CCHC-type containing 8)
- MOGAT1 (monoacylglycerol O-acyltransferase 1)
- SLC66A1 (solute carrier family 66 member 1)
- C21orf58 (chromosome 21 open reading frame 58)
- CIAO2A (cytosolic iron-sulfur assembly component 2A)
- IGF1R (insulin like growth factor 1 receptor)
- CYP27C1 (cytochrome P450 family 27 subfamily C member 1)

Weak evidence from HITS-CLIP, PMID 23824327 (102):
WDR91, ZNF285, PCBD2, PARP2, TRIM65, SPPL3, ADAMTS18, IL1RAPL1, OSTF1, ATP1A2, EEF1E1, COPS8, RAB3C, YIPF4, LZIC, FPR1, TIRAP, EIF4E, HYCC2, LNPK, FANCF, TMEM192, NLRP12, RHOBTB3, EMC3,
C6orf89, SLC2A6, ADAT1, PDLIM3, GATAD1, ABL2, BLOC1S6, GPR156, TAFAZZIN, CARHSP1, LIPG, SMCR8, PHF20, GPKOW, LRPAP1, NPHP3, BORCS7, ATXN3, DDX19B, ZNF320, HARBI1, GLTP, PDF, TSPYL1, SGSM1,
SYT2, PGM3, KIAA0586, SHE, APOL2, RABGAP1L, NUP62, PRR13, VN1R1, KLB, BCL2L15, DENR, C22orf39, CWF19L1, PRKX, ZMIZ2, CORO2A, HAUS2, MYADM, GINM1, FGFR1OP2, XRCC2, RSBN1L, POLR3A, MYO6,
RRP36, VPS8, NFKBID, CDKL1, SLC7A14, IFNAR1, ZNF101, ERGIC1, CXCR2, YME1L1, CYCS, UQCRB, TTPAL, SLC26A9, TOMM40, C1S, GAN, RBBP4, MIOX, CCN6, EMP2, LRIG1, ABRACL, KIF1B, LMOD3,
FAM153B, SGTB

Weak evidence from HITS-CLIP, PMID 27418678 (3):
ATAD3C, RPL14, ZFP69B

Weak evidence from HITS-CLIP, PMID 28735896 (1):
CPLANE2

Weak evidence from PAR-CLIP, PMID 20371350 (6):
GOLGA7B, PHF13, SKI, RPP14, U2AF2, SOX4

Weak evidence from PAR-CLIP, PMID 21572407 (4):
BTG2, HOXA10, LHFPL2, ZNF678

Weak evidence from PAR-CLIP, PMID 22012620 (8):
TMC7, ZNF76, CEP57L1, NRF1, ZNF563, TM4SF5, NLN, TXNIP

Weak evidence from PAR-CLIP, PMID 22100165 (2):
SIDT2, ZNF439

Weak evidence from PAR-CLIP, PMID 22291592 (4):
- ATP1B4 (ATPase Na+/K+ transporting family member beta 4)
- MAP1LC3B (microtubule associated protein 1 light chain 3 beta)
- GPRC5B (G protein-coupled receptor class C group 5 member B)
- PRDM15 (PR/SET domain 15)

Weak evidence from PAR-CLIP, PMID 23446348 (46):
TMEM154, TRMT10B, TXNL1, ALG1, ZNF584, PHC3, SLC4A1, HACD4, PNPLA3, QSOX1, SLC38A7, ZNF565, PRKN, THAP1, DNASE2, IFT38, ABCA6, MANEAL, PTGR2, KIAA1549, RDH11, DMXL1, CSNK1E, ATCAY, ZKSCAN4,
CD84, CEP78, PEX26, AGTPBP1, TRMO, ZNF665, KIF6, FBXL13, RBM4B, DEGS1, RNF222, COX6B1, SPTLC2, RYK, GLA, GMPS, DCAF7, CREBRF, SATB1, CHAF1B, OTUD6A

Weak evidence from PAR-CLIP, PMID 23592263 (6):
AP2M1 SACK1G EPHA2 PPIC TCOF1 CNBP

Weak evidence from PAR-CLIP, PMID 23708386 (1):
RASL10B

Weak evidence from PAR-CLIP, PMID 26701625 (6):
KIF21B, SLC7A5, GNB1L, FBXW7, DIAPH1, ASB6

Weak evidence from PAR-CLIP, PMID 27292025 (5):
- BAIAP2L1 (BAR/IMD domain containing adaptor protein 2 like 1)
- GPRIN2 (G protein regulated inducer of neurite outgrowth 2)
- ISY1 (ISY1 spliceosome associated protein)
- LHPP (phospholysine phosphohistidine inorganic pyrophosphate phosphatase)
- ZNF607 (zinc finger protein 607)
